# Estrone + H+ + Oxygen + NADPH <=> 2-Hydroxyestrone + NADP+ + H2O
KEGG reaction R02355

Equation
Estrone + H+ + Oxygen + NADPH <=> 2-Hydroxyestrone + NADP+ + H2O

Compounds
H2O (C00001, H2O)
NADPH (C00005, C21H30N7O17P3)
NADP+ (C00006, C21H29N7O17P3)
Oxygen (C00007, O2)
H+ (C00080, H)
Estrone (C00468, C18H22O2)
2-Hydroxyestrone (C05298, C18H22O3)

Substrate-product pairs
NADPH / NADP+ (RC00001)
Estrone / 2-Hydroxyestrone (RC00046)

Pathways
Steroid hormone biosynthesis (map00140)

Enzymes
unspecific monooxygenase (EC 1.14.14.1)

Orthologs
cytochrome P450 family 1 subfamily A1 (CYP1A1, K07408): human CYP1A1

Comment
NADH (see R02354)
